Target: testis specific serine kinase 2
Class: enzyme
Family: Testis specific kinase (TSSK) family
Genes: human TSSK2; mouse Tssk2; rat Tssk2

Ligands:
- compound 2c [PMID: 24900538] (inhibitor, inhibition; pIC50 7.5; human; PMID 24900538)